# DNA excision repair protein ERCC-6-like 2
KEGG ortholog K20098
Symbol: ERCC6L2
EC: 5.6.2.-

## Diseases
- Bone marrow failure syndrome (H02529)

## Functional classification
- KEGG Orthology (KO) > Brite Hierarchies > Protein families: genetic information processing > DNA repair and recombination proteins
- DNA repair and recombination proteins > Eukaryotic type > Other factors with a suspected DNA repair function > Helicases

## Genes in model organisms
- Homo sapiens (human): ERCC6L2
- Mus musculus (house mouse): Ercc6l2
- Arabidopsis thaliana (thale cress): SWI2
- Rattus norvegicus (rat): Ercc6l2
- Danio rerio (zebrafish): ercc6l2
- Oryza sativa japonica (Japanese rice): 4338212

## Cross-references
- GO: 0003678

## References
- Tummala H et al. ERCC6L2 mutations link a distinct bone-marrow-failure syndrome to DNA repair and mitochondrial function. Am J Hum Genet 94:246-56 (2014) doi:10.1016/j.ajhg.2014.01.007
